SynGO synapse annotation of Rock2
Organism: Mus musculus
Type: Gene Ontology causal activity model
Rationale: Fig 2a ROCK2 is involved in hippocampal synaptic function Literal "The sizes of fEPSPs were significantly reduced in ROCK2 knockout mice compared to the wild-type littermates." Fig 3 ROCK2 deletion affects LTP Literal "As shown in Fig. 3A and B, LTP induced by high frequency stimulation (four trains of 100 Hz lasting 1 s each with 20 s intertrain intervals) was significantly reduced in ROCK2 knockout mice compared to the wild-type littermates" Fig 5b,c Synapse deficits in ROCK2 knockout mice Literal "We counted the total number of asymmetric synapses and found that the density was significantly lower in ROCK2"Interestingly, in addition to a reduction in synapse density, the averaged postsynaptic area or spine area was significantly increased in ROCK2 knockout mice" Fig 7c spine deficits in ROCK2 knockout mice Literal "the spine length was significantly increased in ROCK2 knockout mice.. Experimental description: All the experiments were done in mice Literal "To generate ROCK2 knockout mice, a BAC clone containing exon 5 region was isolated and a targeting vector was constructed by inserting a pgk-neomycin cassette in the Nco1 site of exon 5 upstream of the predicted kinase domain of ROCK2"
Gene products: Rock2

Annotated activities:
1. activity of Rock2 [PMID 18718479]
   part of: postsynaptic actin cytoskeleton organization (occurs in glutamatergic synapse (part of hippocampal formation)) [PMID 18718479]
2. activity of Rock2 [PMID 18718479]
   part of: postsynaptic actin cytoskeleton organization (occurs in Schaffer collateral - CA1 synapse) [PMID 18718479]